Lipopolysaccharides (part 21 of 46)
Homo sapiens, Comparative Toxicogenomics Database, MeSH D008070

- [Proteoglycans co-treated with Progesterone] inhibits the reaction [Lipopolysaccharides results in increased expression of IL6 protein] (PMID 22314502)
- Proteoglycans inhibits the reaction [Lipopolysaccharides results in increased expression of IL6 mRNA] (PMID 22314502)
- Proteoglycans inhibits the reaction [Lipopolysaccharides results in increased expression of IL6 protein] (PMID 22314502)
- protosappanin B inhibits the reaction [Lipopolysaccharides results in increased expression of IL6 mRNA] (PMID 37664926)
- pyrazolanthrone inhibits the reaction [Lipopolysaccharides results in increased expression of IL6 mRNA] (PMID 26862037)
- pyrazolanthrone inhibits the reaction [Lipopolysaccharides results in increased expression of IL6 protein] (PMID 26862037)
- pyrrolidine dithiocarbamic acid inhibits the reaction [Lipopolysaccharides results in increased expression of IL6 mRNA] (PMID 34152691)
- pyrrolidine dithiocarbamic acid inhibits the reaction [Lipopolysaccharides results in increased secretion of IL6 protein] (PMID 34152691)
- pyrrolidine dithiocarbamic acid promotes the reaction [atractylodin inhibits the reaction [Lipopolysaccharides results in increased expression of IL6 mRNA]] (PMID 34152691)
- pyrrolidine dithiocarbamic acid promotes the reaction [atractylodin inhibits the reaction [Lipopolysaccharides results in increased secretion of IL6 protein]] (PMID 34152691)
- Quercetin inhibits the reaction [Lipopolysaccharides results in increased expression of IL6 mRNA] (PMID 16426496)
- Quercetin inhibits the reaction [Lipopolysaccharides results in increased expression of IL6 protein] (PMID 16426496)
- Quercetin inhibits the reaction [Lipopolysaccharides results in increased secretion of IL6 protein] (PMID 16426496)
- Raloxifene Hydrochloride inhibits the reaction [Lipopolysaccharides results in increased secretion of IL6 protein] (PMID 32940862)
- REG3A protein inhibits the reaction [daphnetin inhibits the reaction [Lipopolysaccharides results in increased secretion of IL6 protein]] (PMID 37209277)
- Resveratrol inhibits the reaction [[Lipopolysaccharides co-treated with Nicotine] results in increased expression of IL6 mRNA] (PMID 23199342)
- Resveratrol inhibits the reaction [Lipopolysaccharides results in increased expression of IL6 mRNA] (PMID 18209571, 20844277, 21371465)
- Resveratrol inhibits the reaction [Lipopolysaccharides results in increased expression of IL6 protein] (PMID 22493042, 24707119)
- Resveratrol inhibits the reaction [Lipopolysaccharides results in increased secretion of IL6 protein] (PMID 15135313, 20844277)
- Resveratrol promotes the reaction [Lipopolysaccharides results in increased secretion of IL6 protein] (PMID 26335192)
- Ribomunyl affects the reaction [Lipopolysaccharides affects the expression of IL6 protein] (PMID 8640151)
- RIGI protein affects the reaction [Lipopolysaccharides results in increased expression of IL6 mRNA] (PMID 27183587)
- RIGI protein affects the reaction [TLR4 protein affects the reaction [Lipopolysaccharides results in increased expression of IL6 mRNA]] (PMID 27183587)
- Ritonavir inhibits the reaction [Lipopolysaccharides results in increased expression of IL6 mRNA] (PMID 15388451)
- RNF31 protein affects the reaction [Lipopolysaccharides results in increased secretion of IL6 protein] (PMID 34416243)
- RNF31 protein inhibits the reaction [TNFAIP3 protein inhibits the reaction [Lipopolysaccharides results in increased secretion of IL6 protein]] (PMID 34416243)
- RNF31 protein promotes the reaction [Lipopolysaccharides results in increased secretion of IL6 protein] (PMID 34416243)
- Rutin inhibits the reaction [Lipopolysaccharides results in increased expression of IL6 mRNA] (PMID 38555047)
- [S-(1,2-dichlorovinyl)cysteine co-treated with Lipopolysaccharides] results in increased expression of IL6 mRNA (PMID 35811015)
- S-(1,2-dichlorovinyl)cysteine inhibits the reaction [Lipopolysaccharides results in increased expression of IL6 mRNA] (PMID 35811015)
- S-(1,2-dichlorovinyl)cysteine inhibits the reaction [Lipopolysaccharides results in increased secretion of IL6 protein] (PMID 35811015)
- Saquinavir inhibits the reaction [Lipopolysaccharides results in increased expression of IL6 mRNA] (PMID 15388451)
- SB 203580 inhibits the reaction [Lipopolysaccharides results in increased expression of IL6 mRNA] (PMID 26862037)
- SB 203580 inhibits the reaction [Lipopolysaccharides results in increased expression of IL6 protein] (PMID 20307528, 26862037)
- SB 203580 inhibits the reaction [Lipopolysaccharides results in increased secretion of IL6 protein] (PMID 17698565)
- semaglutide inhibits the reaction [Lipopolysaccharides results in increased secretion of IL6 protein] (PMID 36075570)
- SIGIRR protein results in decreased susceptibility to [Lipopolysaccharides results in increased secretion of IL6 protein] (PMID 19948160)
- Silver promotes the reaction [Lipopolysaccharides results in increased expression of IL6 mRNA] (PMID 26968431)
- Silybin inhibits the reaction [Lipopolysaccharides results in increased expression of IL6 protein] (PMID 33839235)
- Silymarin inhibits the reaction [Lipopolysaccharides results in increased expression of IL6 protein] (PMID 24707119)
- Simvastatin promotes the reaction [Lipopolysaccharides results in increased secretion of IL6 protein] (PMID 16387846)
- SIRT1 protein affects the reaction [catalpol inhibits the reaction [Lipopolysaccharides results in increased expression of IL6 protein]] (PMID 37436358)
- SIRT1 protein inhibits the reaction [[Lipopolysaccharides co-treated with Nicotine] results in increased expression of IL6 mRNA] (PMID 23199342)
- SMIM20 protein modified form inhibits the reaction [Lipopolysaccharides results in increased expression of IL6 mRNA] (PMID 32017913)
- SMIM20 protein modified form inhibits the reaction [Lipopolysaccharides results in increased expression of IL6 protein] (PMID 32017913)
- SNHG14 mRNA promotes the reaction [Lipopolysaccharides results in increased expression of IL6 protein] (PMID 34529319)
- sodium bisulfide inhibits the reaction [Lipopolysaccharides promotes the reaction [RELA protein binds to IL6 promoter]] (PMID 29128401)
- sodium bisulfide inhibits the reaction [Lipopolysaccharides results in increased expression of IL6 mRNA] (PMID 29128401)
- sodium bisulfide inhibits the reaction [Lipopolysaccharides results in increased expression of IL6 protein] (PMID 29128401)
- sorbinil inhibits the reaction [Lipopolysaccharides results in increased secretion of IL6 protein] (PMID 21334316)
- Spironolactone inhibits the reaction [[Tetradecanoylphorbol Acetate co-treated with Lipopolysaccharides] results in increased expression of IL6 protein] (PMID 17051331)
- Sulfasalazine inhibits the reaction [Lipopolysaccharides results in increased expression of IL6 mRNA] (PMID 20884048)
- Sulfasalazine inhibits the reaction [Lipopolysaccharides results in increased secretion of IL6 protein] (PMID 12135912)
- Sulfasalazine inhibits the reaction [[Tetradecanoylphorbol Acetate co-treated with Lipopolysaccharides] results in increased expression of IL6 protein] (PMID 17051331)
- surfactin peptide results in decreased susceptibility to [Lipopolysaccharides results in increased secretion of IL6 protein] (PMID 20833156)
- tanshinone analog inhibits the reaction [Lipopolysaccharides results in increased expression of IL6 mRNA] (PMID 29906494)
- Telmisartan inhibits the reaction [Lipopolysaccharides results in increased expression of IL6 mRNA] (PMID 22124178)
- Telmisartan inhibits the reaction [Lipopolysaccharides results in increased secretion of IL6 protein] (PMID 22124178)
- [Tetradecanoylphorbol Acetate co-treated with Calcimycin] inhibits the reaction [semaglutide inhibits the reaction [Lipopolysaccharides results in increased secretion of IL6 protein]] (PMID 36075570)
- Thapsigargin promotes the reaction [Lipopolysaccharides results in increased expression of IL6 mRNA] (PMID 20682585)
- [Theophylline co-treated with Albuterol] inhibits the reaction [Lipopolysaccharides results in increased expression of IL6 mRNA] (PMID 20388727)
- Theophylline inhibits the reaction [Lipopolysaccharides results in increased expression of IL6 mRNA] (PMID 20388727)
- Theophylline inhibits the reaction [Lipopolysaccharides results in increased secretion of IL6 protein] (PMID 20388727)
- Thimerosal inhibits the reaction [Lipopolysaccharides results in increased secretion of IL6 protein] (PMID 17079650)
- Tin Fluorides inhibits the reaction [Lipopolysaccharides results in increased expression of and results in increased secretion of IL6 protein] (PMID 28390203)
- tin protoporphyrin IX inhibits the reaction [Curcumin inhibits the reaction [Lipopolysaccharides results in increased secretion of IL6 protein]] (PMID 18357586)
- tin protoporphyrin IX inhibits the reaction [Plant Extracts inhibits the reaction [Lipopolysaccharides results in increased expression of IL6 protein]] (PMID 21840424)
- Titanium promotes the reaction [Lipopolysaccharides results in increased secretion of IL6 protein] (PMID 8968517)
- TLR4 protein affects the reaction [Lipopolysaccharides results in increased expression of IL6 mRNA] (PMID 27183587)
- TLR4 protein affects the reaction [Lipopolysaccharides results in increased secretion of IL6 protein] (PMID 27183587)
- TLR4 protein affects the reaction [RIGI protein affects the reaction [Lipopolysaccharides results in increased expression of IL6 mRNA]] (PMID 27183587)
- TLR4 protein inhibits the reaction [Apigenin inhibits the reaction [Lipopolysaccharides results in increased expression of IL6 protein]] (PMID 36350155)
- TNFAIP3 protein affects the reaction [RNF31 protein affects the reaction [Lipopolysaccharides results in increased secretion of IL6 protein]] (PMID 34416243)
- TNFAIP3 protein inhibits the reaction [Lipopolysaccharides results in increased secretion of IL6 protein] (PMID 34416243)
- Tobacco Smoke Pollution affects the reaction [Lipopolysaccharides results in increased secretion of IL6 protein] (PMID 29673796)
- Tolterodine Tartrate inhibits the reaction [Lipopolysaccharides results in increased secretion of IL6 protein] (PMID 37702107)
- Triclosan inhibits the reaction [Lipopolysaccharides results in increased expression of IL6 mRNA] (PMID 20507366)
- TRPM7 protein inhibits the reaction [MIR17 inhibits the reaction [Lipopolysaccharides results in increased secretion of IL6 protein]] (PMID 37483096)
- U 0126 inhibits the reaction [Lipopolysaccharides results in increased expression of IL6 mRNA] (PMID 18209571)
- [Uric Acid co-treated with TGFB1 protein] promotes the reaction [Lipopolysaccharides results in increased secretion of IL6 protein] (PMID 36850003)
- [usnic acid co-treated with Lipopolysaccharides] results in decreased expression of IL6 mRNA (PMID 22777745)
- USP18 protein inhibits the reaction [Lipopolysaccharides results in increased secretion of IL6 protein] (PMID 33930521)
- Verapamil inhibits the reaction [Lipopolysaccharides results in increased expression of IL6 mRNA] (PMID 20682585)
- vesnarinone inhibits the reaction [Lipopolysaccharides results in increased expression of IL6 protein] (PMID 9004165)
- Zinc deficiency promotes the reaction [Lipopolysaccharides results in increased expression of IL6 mRNA] (PMID 30635848)
- Zinc Oxide analog inhibits the reaction [Lipopolysaccharides results in increased expression of IL6 protein] (PMID 24631018)
- zinc protoporphyrin inhibits the reaction [Cilostazol inhibits the reaction [Lipopolysaccharides results in increased expression of IL6 protein]] (PMID 20131233)
- zinc protoporphyrin inhibits the reaction [cobaltiprotoporphyrin inhibits the reaction [Lipopolysaccharides results in increased expression of IL6 protein]] (PMID 20131233)
- Ziram inhibits the reaction [Lipopolysaccharides results in increased secretion of IL6 protein] (PMID 32712770)
- ZNF644 mRNA alternative form inhibits the reaction [MIR335 mRNA inhibits the reaction [Lipopolysaccharides results in increased expression of IL6 protein]] (PMID 36052886)
- ZNF644 mRNA alternative form promotes the reaction [Lipopolysaccharides results in increased expression of IL6 protein] (PMID 36052886)
- Zymosan inhibits the reaction [Lipopolysaccharides results in increased secretion of IL6 protein] (PMID 21329777)
- [S-(1,2-dichlorovinyl)cysteine affects the susceptibility to Lipopolysaccharides] which results in increased expression of IL6-AS1 mRNA (PMID 35811015)
- [Acetaminophen co-treated with Lipopolysaccharides] results in increased expression of IL6R mRNA (PMID 31059760)
- [Acetaminophen co-treated with Lipopolysaccharides] results in increased expression of IL6ST mRNA (PMID 31059760)
- coagulin-L inhibits the reaction [Lipopolysaccharides results in increased expression of IL7 protein] (PMID 27568862)
- Dexamethasone inhibits the reaction [Lipopolysaccharides results in increased expression of IL7 protein] (PMID 27568862)
- [S-(1,2-dichlorovinyl)cysteine affects the susceptibility to Lipopolysaccharides] which results in increased expression of IL7 mRNA (PMID 35811015)
- S-(1,2-dichlorovinyl)cysteine inhibits the reaction [Lipopolysaccharides results in increased expression of IL7R mRNA] (PMID 35811015)
- Triclosan inhibits the reaction [Lipopolysaccharides results in increased expression of IL9 mRNA] (PMID 20507366)
- [S-(1,2-dichlorovinyl)cysteine co-treated with Lipopolysaccharides] results in increased expression of ILDR1 mRNA (PMID 35811015)
- [S-(1,2-dichlorovinyl)cysteine co-treated with Lipopolysaccharides] results in decreased expression of IMPDH1P5 mRNA (PMID 35811015)
- [S-(1,2-dichlorovinyl)cysteine affects the susceptibility to Lipopolysaccharides] which results in increased expression of INA mRNA (PMID 35811015)
- [S-(1,2-dichlorovinyl)cysteine co-treated with Lipopolysaccharides] results in increased expression of INHBA mRNA (PMID 35811015)
- S-(1,2-dichlorovinyl)cysteine inhibits the reaction [Lipopolysaccharides results in increased expression of INHBA mRNA] (PMID 35811015)
- Triclosan inhibits the reaction [Lipopolysaccharides results in increased expression of INHBA mRNA] (PMID 20507366)
- [S-(1,2-dichlorovinyl)cysteine co-treated with Lipopolysaccharides] results in increased expression of INHBE mRNA (PMID 35811015)
- [S-(1,2-dichlorovinyl)cysteine affects the susceptibility to Lipopolysaccharides] which results in increased expression of INKA1 mRNA (PMID 35811015)
- [S-(1,2-dichlorovinyl)cysteine co-treated with Lipopolysaccharides] results in decreased expression of INKA1 mRNA (PMID 35811015)
- [S-(1,2-dichlorovinyl)cysteine affects the susceptibility to Lipopolysaccharides] which results in increased expression of INKA2-AS1 mRNA (PMID 35811015)
- [S-(1,2-dichlorovinyl)cysteine affects the susceptibility to Lipopolysaccharides] which results in increased expression of INO80-AS1 mRNA (PMID 35811015)
- [S-(1,2-dichlorovinyl)cysteine co-treated with Lipopolysaccharides] results in increased expression of INO80-AS1 mRNA (PMID 35811015)
- [S-(1,2-dichlorovinyl)cysteine affects the susceptibility to Lipopolysaccharides] which results in increased expression of INPP5D mRNA (PMID 35811015)
- [S-(1,2-dichlorovinyl)cysteine co-treated with Lipopolysaccharides] results in decreased expression of INPP5D mRNA (PMID 35811015)
- INS protein inhibits the reaction [Lipopolysaccharides results in increased abundance of Fatty Acids, Nonesterified] (PMID 20699433)
- INS protein inhibits the reaction [Lipopolysaccharides results in increased expression of MB protein] (PMID 20699433)
- INS protein inhibits the reaction [Lipopolysaccharides results in increased expression of MIF protein] (PMID 20699433)
- INS protein inhibits the reaction [Lipopolysaccharides results in increased expression of NAMPT protein] (PMID 20699433)
- [NAT10 protein affects the susceptibility to Lipopolysaccharides] which affects the expression of INSIG1 mRNA (PMID 35877022)
- [S-(1,2-dichlorovinyl)cysteine affects the susceptibility to Lipopolysaccharides] which results in increased expression of INSIG1 mRNA (PMID 35811015)
- [NAT10 protein affects the susceptibility to Lipopolysaccharides] which affects the expression of INSL4 mRNA (PMID 35877022)
- [S-(1,2-dichlorovinyl)cysteine affects the susceptibility to Lipopolysaccharides] which results in increased expression of INSM1 mRNA (PMID 35811015)
- [S-(1,2-dichlorovinyl)cysteine co-treated with Lipopolysaccharides] results in decreased expression of INSM1 mRNA (PMID 35811015)
- [NAT10 protein affects the susceptibility to Lipopolysaccharides] which affects the expression of INTS1 mRNA (PMID 35877022)
- [S-(1,2-dichlorovinyl)cysteine affects the susceptibility to Lipopolysaccharides] which results in increased expression of IPCEF1 mRNA (PMID 35811015)
- [S-(1,2-dichlorovinyl)cysteine co-treated with Lipopolysaccharides] results in decreased expression of IPCEF1 mRNA (PMID 35811015)
- [S-(1,2-dichlorovinyl)cysteine co-treated with Lipopolysaccharides] results in decreased expression of IQSEC2 mRNA (PMID 35811015)
- kaempferol inhibits the reaction [Lipopolysaccharides results in increased ubiquitination of IRAK1 protein] (PMID 30769083)
- [Acetaminophen co-treated with Lipopolysaccharides] results in increased expression of IRAK2 mRNA (PMID 31059760)
- [S-(1,2-dichlorovinyl)cysteine affects the susceptibility to Lipopolysaccharides] which results in increased expression of IRAK2 mRNA (PMID 35811015)
- [S-(1,2-dichlorovinyl)cysteine co-treated with Lipopolysaccharides] results in increased expression of IRAK2 mRNA (PMID 35811015)
- acanthoic acid inhibits the reaction [[Ethanol co-treated with Lipopolysaccharides] results in increased expression of IRAK4 mRNA] (PMID 28964808)
- acanthoic acid inhibits the reaction [[Ethanol co-treated with Lipopolysaccharides] results in increased expression of IRAK4 protein] (PMID 28964808)
- [Ethanol co-treated with Lipopolysaccharides] results in increased expression of IRAK4 mRNA (PMID 28964808)
- [Ethanol co-treated with Lipopolysaccharides] results in increased expression of IRAK4 protein (PMID 28964808)
- alpha-cyano-(3,4-dihydroxy)-N-benzylcinnamide inhibits the reaction [Lipopolysaccharides results in increased expression of IRF1 protein] (PMID 11739238)
- pyrrolidine dithiocarbamic acid inhibits the reaction [Lipopolysaccharides results in increased expression of IRF1 protein] (PMID 11739238)
- [S-(1,2-dichlorovinyl)cysteine affects the susceptibility to Lipopolysaccharides] which results in increased expression of IRF1 mRNA (PMID 35811015)
- Tosyllysine Chloromethyl Ketone inhibits the reaction [Lipopolysaccharides results in increased expression of IRF1 protein] (PMID 11739238)
- [Lipopolysaccharides co-treated with Resveratrol] results in increased expression of IRF2BPL mRNA (PMID 26667767)
- [2,3',4,4',5-pentachlorobiphenyl co-treated with Lipopolysaccharides] results in increased phosphorylation of and affects the localization of IRF3 protein (PMID 22906770)
- IRF3 mutant form inhibits the reaction [[2,3',4,4',5-pentachlorobiphenyl co-treated with Lipopolysaccharides] results in decreased expression of OCLN protein] (PMID 22906770)
- IRF3 results in increased susceptibility to [2,3',4,4',5-pentachlorobiphenyl co-treated with Lipopolysaccharides] (PMID 22906770)
- Lipopolysaccharides results in increased phosphorylation of and affects the localization of IRF3 protein (PMID 32244040)
- S-(1,2-dichlorovinyl)cysteine inhibits the reaction [Lipopolysaccharides results in increased expression of IRF4 mRNA] (PMID 35811015)
- bardoxolone methyl promotes the reaction [Lipopolysaccharides results in increased expression of IRF5 mRNA] (PMID 26918785)
- [S-(1,2-dichlorovinyl)cysteine affects the susceptibility to Lipopolysaccharides] which results in increased expression of IRF7 mRNA (PMID 35811015)
- [S-(1,2-dichlorovinyl)cysteine affects the susceptibility to Lipopolysaccharides] which results in increased expression of IRF8 mRNA (PMID 35811015)
- [S-(1,2-dichlorovinyl)cysteine affects the susceptibility to Lipopolysaccharides] which results in increased expression of IRF9 mRNA (PMID 35811015)
- [S-(1,2-dichlorovinyl)cysteine affects the susceptibility to Lipopolysaccharides] which results in increased expression of IRS1 mRNA (PMID 35811015)
- S-(1,2-dichlorovinyl)cysteine inhibits the reaction [Lipopolysaccharides results in increased expression of IRX6 mRNA] (PMID 35811015)
- [Acetaminophen co-treated with Lipopolysaccharides] results in decreased expression of ISCU mRNA (PMID 31059760)
- S-(1,2-dichlorovinyl)cysteine inhibits the reaction [Lipopolysaccharides results in increased expression of ISG15 mRNA] (PMID 35811015)
- S-(1,2-dichlorovinyl)cysteine inhibits the reaction [Lipopolysaccharides results in increased expression of ISG20 mRNA] (PMID 35811015)
- ITCH protein inhibits the reaction [Lipopolysaccharides results in increased expression of JAG1 protein] (PMID 35385713)
- ITCH protein inhibits the reaction [Lipopolysaccharides results in increased expression of MMP13 protein] (PMID 35385713)
- ITCH protein inhibits the reaction [Lipopolysaccharides results in increased expression of NOTCH1 protein] (PMID 35385713)
- ITCH protein inhibits the reaction [Lipopolysaccharides results in increased secretion of TNF protein] (PMID 35385713)
- JAG1 protein inhibits the reaction [ITCH protein inhibits the reaction [Lipopolysaccharides results in increased expression of MMP13 protein]] (PMID 35385713)
- JAG1 protein inhibits the reaction [ITCH protein inhibits the reaction [Lipopolysaccharides results in increased expression of NOTCH1 protein]] (PMID 35385713)
- JAG1 protein inhibits the reaction [ITCH protein inhibits the reaction [Lipopolysaccharides results in increased secretion of TNF protein]] (PMID 35385713)
- Lipopolysaccharides inhibits the reaction [ITCH protein results in increased ubiquitination of JAG1 protein] (PMID 35385713)
- [S-(1,2-dichlorovinyl)cysteine affects the susceptibility to Lipopolysaccharides] which results in increased expression of ITFG2-AS1 mRNA (PMID 35811015)
- [S-(1,2-dichlorovinyl)cysteine co-treated with Lipopolysaccharides] results in decreased expression of ITGA11 mRNA (PMID 35811015)
- [NAT10 protein affects the susceptibility to Lipopolysaccharides] which affects the expression of ITGA3 mRNA (PMID 35877022)
- [S-(1,2-dichlorovinyl)cysteine co-treated with Lipopolysaccharides] results in decreased expression of ITGA3 mRNA (PMID 35811015)
- [S-(1,2-dichlorovinyl)cysteine co-treated with Lipopolysaccharides] results in decreased expression of ITGA4 mRNA (PMID 35811015)
- [S-(1,2-dichlorovinyl)cysteine affects the susceptibility to Lipopolysaccharides] which results in increased expression of ITGA6 mRNA (PMID 35811015)
- Lipopolysaccharides promotes the reaction [Sevoflurane results in increased expression of ITGA7 mRNA] (PMID 35953652)
- Triterpenes inhibits the reaction [Lipopolysaccharides results in increased secretion of ITGAV protein alternative form] (PMID 27887929)
- ITGB2 protein affects the reaction [Lipopolysaccharides results in increased expression of TNF protein] (PMID 12538815)
- [NAT10 protein affects the susceptibility to Lipopolysaccharides] which affects the expression of ITGB4 mRNA (PMID 35877022)
- [NAT10 protein affects the susceptibility to Lipopolysaccharides] which affects the expression of ITGB5 mRNA (PMID 35877022)
- [S-(1,2-dichlorovinyl)cysteine co-treated with Lipopolysaccharides] results in increased expression of ITGB8 mRNA (PMID 35811015)
- S-(1,2-dichlorovinyl)cysteine inhibits the reaction [Lipopolysaccharides results in increased expression of ITGB8 mRNA] (PMID 35811015)
- [S-(1,2-dichlorovinyl)cysteine affects the susceptibility to Lipopolysaccharides] which results in increased expression of ITPKB mRNA (PMID 35811015)
- [S-(1,2-dichlorovinyl)cysteine co-treated with Lipopolysaccharides] results in decreased expression of ITPKB mRNA (PMID 35811015)
- [S-(1,2-dichlorovinyl)cysteine affects the susceptibility to Lipopolysaccharides] which results in increased expression of ITPR1-DT mRNA (PMID 35811015)
- [S-(1,2-dichlorovinyl)cysteine affects the susceptibility to Lipopolysaccharides] which results in increased expression of JADE2 mRNA (PMID 35811015)
- JAG1 protein affects the reaction [Lipopolysaccharides results in increased expression of NOTCH1 protein] (PMID 35385713)
- JAG1 protein affects the reaction [Lipopolysaccharides results in increased secretion of TNF protein] (PMID 35385713)
- MIR22 inhibits the reaction [Quercetin inhibits the reaction [Lipopolysaccharides results in decreased phosphorylation of JAK1 protein]] (PMID 32329368)
- Quercetin inhibits the reaction [Lipopolysaccharides results in decreased phosphorylation of JAK1 protein] (PMID 32329368)
- alpha-cyano-(3,4-dihydroxy)-N-benzylcinnamide promotes the reaction [daphnetin inhibits the reaction [Lipopolysaccharides results in increased phosphorylation of JAK2 protein]] (PMID 37209277)
- daphnetin inhibits the reaction [Lipopolysaccharides results in increased phosphorylation of JAK2 protein] (PMID 37209277)
- [Glucosamine co-treated with Lipopolysaccharides] results in increased phosphorylation of JAK2 protein (PMID 38437956)
- REG3A protein inhibits the reaction [daphnetin inhibits the reaction [Lipopolysaccharides results in increased phosphorylation of JAK2 protein]] (PMID 37209277)
- Resveratrol inhibits the reaction [Lipopolysaccharides results in increased phosphorylation of JAK2 protein] (PMID 38437956)
- [S-(1,2-dichlorovinyl)cysteine affects the susceptibility to Lipopolysaccharides] which results in increased expression of JAKMIP2 mRNA (PMID 35811015)
- [S-(1,2-dichlorovinyl)cysteine co-treated with Lipopolysaccharides] results in decreased expression of JAKMIP2 mRNA (PMID 35811015)
- [S-(1,2-dichlorovinyl)cysteine affects the susceptibility to Lipopolysaccharides] which results in increased expression of JAZF1 mRNA (PMID 35811015)
- [S-(1,2-dichlorovinyl)cysteine co-treated with Lipopolysaccharides] results in decreased expression of JAZF1 mRNA (PMID 35811015)
- [NAT10 protein affects the susceptibility to Lipopolysaccharides] which affects the expression of JKAMP mRNA (PMID 35877022)
- S-(1,2-dichlorovinyl)cysteine inhibits the reaction [Lipopolysaccharides results in decreased expression of JMJD1C-AS1 mRNA] (PMID 35811015)
- S-(1,2-dichlorovinyl)cysteine inhibits the reaction [Lipopolysaccharides results in decreased expression of JPH4 mRNA] (PMID 35811015)
- [Adenosine Triphosphate co-treated with Lipopolysaccharides] results in increased expression of JUN protein (PMID 24149798)
- ethyl 6-(N-(2-chloro-4-fluorophenyl)sulfamoyl)cyclohex-1-ene-1-carboxylate inhibits the reaction [Lipopolysaccharides results in increased phosphorylation of JUN protein] (PMID 33677747)
- eupafolin inhibits the reaction [Lipopolysaccharides results in increased phosphorylation of JUN protein] (PMID 24967690)
- [Glucose co-treated with Lipopolysaccharides] results in increased expression of JUN protein (PMID 18180316)
- JUN protein affects the reaction [Lipopolysaccharides results in increased expression of SREBF2 protein] (PMID 33677747)
- JUN protein promotes the reaction [Lipopolysaccharides results in increased expression of and results in increased activity of SESN2 protein] (PMID 25637945)
- [Lipopolysaccharides co-treated with Tetradecanoylphorbol Acetate] results in increased expression of JUN mRNA (PMID 9122163)
- Lipopolysaccharides promotes the reaction [JUN protein modified form binds to SREBF2 promoter] (PMID 33677747)
- Lipopolysaccharides results in increased expression of and affects the localization of JUN protein (PMID 29217270)
- MIR590 mRNA inhibits the reaction [Lipopolysaccharides results in increased phosphorylation of JUN protein] (PMID 33677747)
- Plant Extracts inhibits the reaction [Lipopolysaccharides results in increased expression of and affects the localization of JUN protein] (PMID 29217270)
- pyrazolanthrone inhibits the reaction [Lipopolysaccharides results in increased phosphorylation of JUN protein] (PMID 24967690, 33677747)
- Resveratrol inhibits the reaction [[Adenosine Triphosphate co-treated with Lipopolysaccharides] results in increased expression of JUN protein] (PMID 24149798)
- trichostatin A inhibits the reaction [Lipopolysaccharides results in increased phosphorylation of JUN protein] (PMID 21911040)
- [NAT10 protein affects the susceptibility to Lipopolysaccharides] which affects the expression of JUNB mRNA (PMID 35877022)
- [NAT10 protein affects the susceptibility to Lipopolysaccharides] which affects the expression of JUP mRNA (PMID 35877022)
- [S-(1,2-dichlorovinyl)cysteine co-treated with Lipopolysaccharides] results in decreased expression of JUP mRNA (PMID 35811015)
- [S-(1,2-dichlorovinyl)cysteine co-treated with Lipopolysaccharides] results in decreased expression of KALRN mRNA (PMID 35811015)
- [S-(1,2-dichlorovinyl)cysteine co-treated with Lipopolysaccharides] results in increased expression of KANK1 mRNA (PMID 35811015)
- [S-(1,2-dichlorovinyl)cysteine co-treated with Lipopolysaccharides] results in decreased expression of KANK3 mRNA (PMID 35811015)
- [S-(1,2-dichlorovinyl)cysteine affects the susceptibility to Lipopolysaccharides] which results in increased expression of KATNAL1 mRNA (PMID 35811015)
- [S-(1,2-dichlorovinyl)cysteine affects the susceptibility to Lipopolysaccharides] which results in increased expression of KAZALD1 mRNA (PMID 35811015)
- [S-(1,2-dichlorovinyl)cysteine affects the susceptibility to Lipopolysaccharides] which results in increased expression of KAZN mRNA (PMID 35811015)
- [S-(1,2-dichlorovinyl)cysteine affects the susceptibility to Lipopolysaccharides] which results in increased expression of KBTBD12 mRNA (PMID 35811015)
